# spin, spinster (Drosophila melanogaster)

Lipid-related gene in the LIPID MAPS Proteome Database (LMP009141). Gene ID 45380. UniProt Q9GQQ0.

Synonyms: 25/11; bnch; CG8428; Dmel\CG8428; l(2)10403; l(2)k02511; l(2)k09905; l(2)W5; l(2R)W5; Spin
Alternate names: CG8428-PA; CG8428-PB; CG8428-PC; CG8428-PD; CG8428-PE; Spinster/Benchwarmer; benchwarmer; diphthong; lethal (2) W5; spin-PA; spin-PB; spin-PC; spin-PD; spin-PE; spinster
Map Location: 52E6-52E
Disruption Phenotype: In most cases, death at the late pupal stage, probably due to lipid accumulation in endosomes/lysosomes. Some flies survive until adulthood and display a strong rejection behavior of female flies in response to male courtship accompanied by decreases in the viability, adult life span, and oviposition rate of the flies. Some oocytes and adult neural cells undergo degeneration, which is preceded by reductions in programmed cell death of nurse cells in ovaries and of neurons in the pupal nervous system, respectively. The central nervous system (CNS) of flies accumulates lipopigments. Flies also display a strong synaptic overgrowth: synapses reveal a strong increase in bouton number and a deficit in presynaptic release caused by enhanced/misregulated TGF-beta signaling. A widespread accumulation of enlarged lysosomal and late endosomal inclusions is also present in yolk spheres during oogenesis. {ECO:0000269 PubMed:11340170, ECO:0000269 PubMed:12408844, ECO:0000269 PubMed:15998804}.
Function: Probable sphingolipid transporter that plays a central role in endosomes and/or lysosomes storage. Involved in TGF-beta- mediated synaptic growth regulation both pre- and postsynaptically via its function in endosomal storage regulation. Also required during oogenesis by regulating yolk spheres storage. {ECO:0000269 PubMed:12408844, ECO:0000269 PubMed:15998804}.
Similarity: Belongs to the major facilitator superfamily. Spinster (TC 2.A.1.49) family. {ECO:0000305}.
Subcellular Location: Late endosome membrane {ECO:0000269 PubMed:12408844}; Multi-pass membrane protein {ECO:0000269 PubMed:12408844}. Lysosome membrane {ECO:0000269 PubMed:12408844}; Multi-pass membrane protein {ECO:0000269 PubMed:12408844}.
Tissue Specificity: Enriched in brain (at protein level). {ECO:0000269 PubMed:12408844, ECO:0000269 PubMed:15998804}.
GO process: cellular response to starvation (IMP); courtship behavior (NAS); endocytosis (IMP); endosome to lysosome transport (IMP); glial cell differentiation (IMP); glial cell migration (IMP); larval central nervous system remodeling (IMP); lipid transport (IEA); locomotion (IMP); lysosome organization (IMP); negative regulation of decapentaplegic signaling pathway (IGI); nurse cell apoptotic process (IMP); oogenesis (IMP); peripheral nervous system development (NAS); programmed cell death (NAS); regulation of female receptivity (IMP); regulation of nurse cell apoptotic process (IMP); regulation of programmed cell death (IMP); regulation of synaptic growth at neuromuscular junction (IMP); synaptic growth at neuromuscular junction (IMP); synaptic vesicle endocytosis (IMP); transmembrane transport (IEA)
GO component: integral component of membrane (IEA); late endosome membrane (IDA); lysosome (IEA); vesicle (IDA)
Domains: Major facilitator superfamily; Major facilitator superfamily domain